PROK2 (Homo sapiens): relations recorded in Comparative Toxicogenomics Database
Pathway Commons computed the links between genes from records about chemicals. Many just mean that two genes share a chemical or a treatment in the cited papers.

PROK2 has its expression controlled by NOG [PMID 27188386].
PROK2 is affected by CGP 52608 [PMID 28238834]; Copper [PMID 24690739]; aflatoxin B1 [PMID 27153756]; all-trans-retinoic acid [PMID 33167477]; benzo[a]pyrene [PMID 27901495]; bis(2-ethylhexyl) phthalate [PMID 31163220]; bisphenol A [PMID 27010169]; cisplatin [PMID 27594783]; crocidolite asbestos [PMID 17331233]; disulfiram [PMID 24690739]; dorsomorphin [PMID 27188386]; entinostat [PMID 27188386]; ethanol [PMID 27010169]; mercury dibromide [PMID 26272509, 27188386]; methylmercury chloride [PMID 28001369]; ozone [PMID 23033980, 31626304]; panobinostat [PMID 26272509, 27188386]; phenylmercury acetate [PMID 26272509, 27188386]; trichostatin A [PMID 24935251, 26272509, 27188386]; valproic acid [PMID 23179753, 24383497, 24935251, 26272509, 27188386, 28001369 and 1 more]; vorinostat [PMID 26272509, 27188386].
PROK2 is in a complex with RORA.